MEMO1 (mediator of cell motility 1)
Signalling relations curated in SPIKE. Organism: Homo sapiens.

- Interacts with: DISC1 (Y2H) [PMID 17043677, 17145710]